MNXR120988: reaction in the MetaNetX namespace

Reaction: N-(2,6-diethylphenyl)-2-chloroacetamide (MNXM128427) + butoxymethanol (MNXM167349) = butachlor (MNXM44954) + H2O (WATER)
Mass and charge balanced.
Compounds:
- N-(2,6-diethylphenyl)-2-chloroacetamide (MNXM128427; chebi:136492), C12H16ClNO, charge 0, SMILES CCC1=CC=CC(CC)=C1NC(=O)CCl
- butoxymethanol (MNXM167349; metacycM:CPD-18952), C5H12O2, charge 0, SMILES CCCCOCO
- butachlor (MNXM44954; chebi:3230), C17H26ClNO2, charge 0, SMILES CCCCOCN(C(=O)CCl)C1=C(CC)C=CC=C1CC
- H2O (WATER; mnx:WATER), H2O, charge 0, SMILES [H]O[H]
EC numbers: 3.5.99.M2

The same reaction in each source database:
- MetaCyc RXN-17541: butachlor + H2O => 2-chloro-N-(2,6-diethylphenyl)acetamide + butoxymethanol
- ModelSEED rxn40506: H2O + Butachlor = butoxymethanol + 2-chloro-N-(2,6-diethylphenyl)acetamide
